USP17L19 (Homo sapiens): relations recorded in Comparative Toxicogenomics Database

USP17L19 is affected by methylisothiazolinone [PMID 31629900].